Relations of Homo sapiens OR6N1 in Comparative Toxicogenomics Database, through Pathway Commons
This database curates links between chemicals and genes. Its gene-to-gene pairs are inferred by rule, often only because both genes are linked to the same chemical, so the cited papers may not show a direct effect.

OR6N1 is affected by CGP 52608 [PMID 28238834]; Resveratrol [PMID 23557933]; benzo[a]pyrene [PMID 27901495].
OR6N1 is in a complex with RORA.